o-succinylbenzoate--CoA ligase
Rhea reaction RHEA:17009

Enzyme classification: EC 6.2.1.26, o-succinylbenzoate--CoA ligase
Equation: 2-succinylbenzoate + ATP + CoA = 2-succinylbenzoyl-CoA + AMP + diphosphate
Left side:
- 2-succinylbenzoate [2-succinatobenzoate]: CHEBI:18325; formula C11H8O5, charge -2; SMILES O=C([O-])CCC(=O)c1ccccc1C(=O)[O-]
- ATP [ATP(4−)]: CHEBI:30616; formula C10H12N5O13P3, charge -4; SMILES Nc1ncnc2c1ncn2[C@@H]1O[C@H](COP(=O)([O-])OP(=O)([O-])OP(=O)([O-])[O-])[C@@H](O)[C@H]1O
- CoA [coenzyme A(4−)]: CHEBI:57287; formula C21H32N7O16P3S, charge -4; SMILES CC(C)(COP(=O)([O-])OP(=O)([O-])OC[C@H]1O[C@@H](n2cnc3c(N)ncnc32)[C@H](O)[C@@H]1OP(=O)([O-])[O-])[C@@H](O)C(=O)NCCC(=O)NCCS
Right side:
- 2-succinylbenzoyl-CoA [4-(2-carboxyphenyl)-4-oxobutanoyl-CoA(5−)]: CHEBI:57364; formula C32H39N7O20P3S, charge -5; SMILES CC(C)(COP(=O)([O-])OP(=O)([O-])OC[C@H]1O[C@@H](n2cnc3c(N)ncnc32)[C@H](O)[C@@H]1OP(=O)([O-])[O-])[C@@H](O)C(=O)NCCC(=O)NCCSC(=O)CCC(=O)c1ccccc1C(=O)[O-]
- AMP [adenosine 5'-monophosphate(2−)]: CHEBI:456215; formula C10H12N5O7P, charge -2; SMILES Nc1ncnc2c1ncn2[C@@H]1O[C@H](COP(=O)([O-])[O-])[C@@H](O)[C@H]1O
- diphosphate [diphosphate(3−)]: CHEBI:33019; formula HO7P2, charge -3; SMILES O=P([O-])([O-])OP(=O)([O-])O
Reaction SMILES (left to right): O=C([O-])CCC(=O)C1=CC=CC=C1C(=O)[O-].NC1=NC=NC2=C1N=CN2[C@@H]1O[C@H](COP(=O)([O-])OP(=O)([O-])OP(=O)([O-])[O-])[C@@H](O)[C@H]1O.CC(C)(COP(=O)([O-])OP(=O)([O-])OC[C@H]1O[C@@H](N2C=NC3=C2N=CN=C3N)[C@H](O)[C@@H]1OP(=O)([O-])[O-])[C@@H](O)C(=O)NCCC(=O)NCCS>>CC(C)(COP(=O)([O-])OP(=O)([O-])OC[C@H]1O[C@@H](N2C=NC3=C2N=CN=C3N)[C@H](O)[C@@H]1OP(=O)([O-])[O-])[C@@H](O)C(=O)NCCC(=O)NCCSC(=O)CCC(=O)C1=C(C(=O)[O-])C=CC=C1.NC1=NC=NC2=C1N=CN2[C@@H]1O[C@H](COP(=O)([O-])[O-])[C@@H](O)[C@H]1O.O=P([O-])([O-])OP(=O)([O-])O
Status: approved, chemically balanced.
Gene Ontology function: GO:0008756 o-succinylbenzoate-CoA ligase activity
Cross-references: EcoCyc O-SUCCINYLBENZOATE-COA-LIG-RXN; MetaCyc O-SUCCINYLBENZOATE-COA-LIG-RXN; KEGG R04030
Specific form of: a carboxylate + ATP + CoA = an acyl-CoA + AMP + diphosphate (RHEA:24336)

Enzymes curated in Swiss-Prot (48 proteins, 48 organisms):
- Arabidopsis thaliana (Mouse-ear cress): AAE14, 2-succinylbenzoate--CoA ligase, chloroplastic/peroxisomal (Q8VYJ1; experimental; PMID:18208520)
- Bacillus subtilis (strain 168): menE, 2-succinylbenzoate--CoA ligase (P23971; experimental; PMID:26276389, PMID:27933791, PMID:28559280)
- Escherichia coli (strain K12): menE, 2-succinylbenzoate--CoA ligase (P37353; experimental; PMID:22109989, PMID:26394156)
- Bacillus anthracis: menE, 2-succinylbenzoate--CoA ligase (Q81K97; by sequence model)
- Bacillus anthracis (strain A0248): menE, 2-succinylbenzoate--CoA ligase (C3PCK3; by sequence model)
- Bacillus anthracis (strain CDC 684 / NRRL 3495): menE, 2-succinylbenzoate--CoA ligase (C3LB87; by sequence model)
- Bacillus cereus (strain AH187): menE, 2-succinylbenzoate--CoA ligase (B7HTW3; by sequence model)
- Bacillus cereus (strain AH820): menE, 2-succinylbenzoate--CoA ligase (B7JDD6; by sequence model)
- Bacillus cereus (strain ATCC 10987 / NRS 248): menE, 2-succinylbenzoate--CoA ligase (Q72YK9; by sequence model)
- Bacillus cereus (strain ATCC 14579 / DSM 31 / CCUG 7414 / JCM 2152 / NBRC 15305 / NCIMB 9373 / NCTC 2599 / NRRL B-3711): menE, 2-succinylbenzoate--CoA ligase (Q816I1; by sequence model)
- Bacillus cereus (strain Q1): menE, 2-succinylbenzoate--CoA ligase (B9J2F2; by sequence model)
- Bacillus cereus (strain ZK / E33L): menE, 2-succinylbenzoate--CoA ligase (Q632I5; by sequence model)
- Bacillus cytotoxicus (strain DSM 22905 / CIP 110041 / 391-98 / NVH 391-98): menE, 2-succinylbenzoate--CoA ligase (A7GU88; by sequence model)
- Bacillus licheniformis (strain ATCC 14580 / DSM 13 / JCM 2505 / CCUG 7422 / NBRC 12200 / NCIMB 9375 / NCTC 10341 / NRRL NRS-1264 / Gibson 46): menE, 2-succinylbenzoate--CoA ligase (Q65FT5; by sequence model)
- Bacillus mycoides (strain KBAB4) (Bacillus weihenstephanensis): menE, 2-succinylbenzoate--CoA ligase (A9VM74; by sequence model)
- Bacillus pumilus (strain SAFR-032): menE, 2-succinylbenzoate--CoA ligase (A8FGK6; by sequence model)
- Bacillus thuringiensis (strain Al Hakam): menE, 2-succinylbenzoate--CoA ligase (A0RK73; by sequence model)
- Bacillus thuringiensis subsp. konkukian (strain 97-27): menE, 2-succinylbenzoate--CoA ligase (Q6HC29; by sequence model)
- Bacillus velezensis (strain DSM 23117 / BGSC 10A6 / LMG 26770 / FZB42) (Bacillus amyloliquefaciens subsp. plantarum): menE, 2-succinylbenzoate--CoA ligase (A7Z809; by sequence model)
- Enterococcus faecalis (strain ATCC 700802 / V583): menE, 2-succinylbenzoate--CoA ligase (Q838K1; by sequence model)
- Geobacillus kaustophilus (strain HTA426): menE, 2-succinylbenzoate--CoA ligase (Q5KVX9; by sequence model)
- Geobacillus sp. (strain WCH70): menE, 2-succinylbenzoate--CoA ligase (C5D6U5; by sequence model)
- Haemophilus influenzae (strain ATCC 51907 / DSM 11121 / KW20 / Rd): menE, 2-succinylbenzoate--CoA ligase (P44565; by sequence model)
- Lactococcus lactis subsp. lactis (strain IL1403) (Streptococcus lactis): menE, 2-succinylbenzoate--CoA ligase (Q9CHK3; by sequence model)
- Listeria innocua serovar 6a (strain ATCC BAA-680 / CLIP 11262): menE, 2-succinylbenzoate--CoA ligase (Q92AY8; by sequence model)
- Listeria monocytogenes serotype 4b (strain F2365): menE, 2-succinylbenzoate--CoA ligase (Q71YZ5; by sequence model)
- Listeria monocytogenes serovar 1/2a (strain ATCC BAA-679 / EGD-e): menE, 2-succinylbenzoate--CoA ligase (P58730; by sequence model)
- Mycobacterium tuberculosis (strain ATCC 25618 / H37Rv): menE, Probable 2-succinylbenzoate--CoA ligase (P9WQ39)
- Mycobacterium tuberculosis (strain CDC 1551 / Oshkosh): menE, Probable 2-succinylbenzoate--CoA ligase (P9WQ38)
- Oceanobacillus iheyensis (strain DSM 14371 / CIP 107618 / JCM 11309 / KCTC 3954 / HTE831): menE, 2-succinylbenzoate--CoA ligase (Q8ENZ7; by sequence model)
- Salmonella typhimurium (strain LT2 / SGSC1412 / ATCC 700720): menE, 2-succinylbenzoate--CoA ligase (P37418; by sequence model)
- Staphylococcus aureus: menE, 2-succinylbenzoate--CoA ligase (Q53634; by sequence model)
- Staphylococcus aureus (strain COL): menE, 2-succinylbenzoate--CoA ligase (Q5HEY2; by sequence model)
- Staphylococcus aureus (strain JH1): menE, 2-succinylbenzoate--CoA ligase (A6U2Q7; by sequence model)
- Staphylococcus aureus (strain JH9): menE, 2-succinylbenzoate--CoA ligase (A5ITW2; by sequence model)
- Staphylococcus aureus (strain MRSA252): menE, 2-succinylbenzoate--CoA ligase (Q6GFR0; by sequence model)
- Staphylococcus aureus (strain MSSA476): menE, 2-succinylbenzoate--CoA ligase (Q6G8D6; by sequence model)
- Staphylococcus aureus (strain MW2): menE, 2-succinylbenzoate--CoA ligase (Q8NVZ4; by sequence model)
- Staphylococcus aureus (strain Mu3 / ATCC 700698): menE, 2-succinylbenzoate--CoA ligase (A7X3P0; by sequence model)
- Staphylococcus aureus (strain Mu50 / ATCC 700699): menE, 2-succinylbenzoate--CoA ligase (P63525; by sequence model)
- Staphylococcus aureus (strain N315): menE, 2-succinylbenzoate--CoA ligase (P63526; by sequence model)
- Staphylococcus aureus (strain NCTC 8325 / PS 47): menE, 2-succinylbenzoate--CoA ligase (Q2G2V3; by sequence model)
- Staphylococcus aureus (strain Newman): menE, 2-succinylbenzoate--CoA ligase (A6QHX6; by sequence model)
- Staphylococcus aureus (strain USA300 / TCH1516): menE, 2-succinylbenzoate--CoA ligase (A8Z4L9; by sequence model)
- Staphylococcus aureus (strain USA300): menE, 2-succinylbenzoate--CoA ligase (Q2FFU9; by sequence model)
- Staphylococcus aureus (strain bovine RF122 / ET3-1): menE, 2-succinylbenzoate--CoA ligase (Q2YTP0; by sequence model)
- Staphylococcus epidermidis (strain ATCC 12228 / FDA PCI 1200): menE, 2-succinylbenzoate--CoA ligase (Q8CS21; by sequence model)
- Staphylococcus epidermidis (strain ATCC 35984 / DSM 28319 / BCRC 17069 / CCUG 31568 / BM 3577 / RP62A): menE, 2-succinylbenzoate--CoA ligase (Q5HNB2; by sequence model)

Literature: PMID:2966501, PMID:500558, PMID:7045104
